FMN regulon
Lactobacillus reuteri JCM 1112, RegPrecise 3

Biological process: Riboflavin biosynthesis
Effector: Flavin mononucleotide
Regulator family: RF00050
Regulog: FMN - Lactobacillaceae
Regulator type: RNA regulatory element
Size: 4 genes in 1 operons
Method: comparative genomics reconstruction; positions are relative to the first gene's start codon

Regulated operons:
Operon ribD-ribE-ribBA-ribH
  Element: ATTTTCTTCGGGGCA... at -287 (score 127.3)
  ribD (LAR_0824): Diaminohydroxyphosphoribosylaminopyrimidine deaminase (EC 3.5.4.26) / 5-amino-6-(5-phosphoribosylamino)uracil reductase (EC 1.1.1.193)
  ribE (LAR_0825): Riboflavin synthase alpha chain (EC 2.5.1.9)
  ribBA (LAR_0826): 3,4-dihydroxy-2-butanone 4-phosphate synthase / GTP cyclohydrolase II (EC 3.5.4.25)
  ribH (LAR_0827): 6,7-dimethyl-8-ribityllumazine synthase (EC 2.5.1.9)
